MNXR164950: reaction in the MetaNetX namespace

Reaction: a [histone H3] N6-methyl-L-lysine-9 (MNXM1089755) + S-adenosyl-L-methionine (MNXM1363767) = a [histone H3] N6,N6-dimethyl-L-lysine-9 (MNXM1089756) + S-adenosyl-L-homocysteine (MNXM1102167) + H(+) (MNXM1)
Mass and charge balanced.
Compounds:
- a [histone H3] N6-methyl-L-lysine-9 (MNXM1089755; metacycM:Histone-H3-K9m1), C7H15N2O*2, charge 1, SMILES [*]N[C@@H](CCCC[NH2+]C)C([*])=O
- S-adenosyl-L-methionine (MNXM1363767; chebi:59789), C15H23N6O5S, charge 1, SMILES C[S+](CC[C@H]([NH3+])C(=O)[O-])C[C@H]1O[C@@H](N2C=NC3=C2N=CN=C3N)[C@H](O)[C@@H]1O
- a [histone H3] N6,N6-dimethyl-L-lysine-9 (MNXM1089756; metacycM:Histone-H3-K9m2), C8H17N2O*2, charge 1, SMILES [*]N[C@@H](CCCC[NH+](C)C)C([*])=O
- S-adenosyl-L-homocysteine (MNXM1102167; chebi:57856), C14H20N6O5S, charge 0, SMILES NC1=NC=NC2=C1N=CN2[C@@H]1O[C@H](CSCC[C@H]([NH3+])C(=O)[O-])[C@@H](O)[C@H]1O
- H(+) (MNXM1; mnx:PROTON), H, charge 1, SMILES [H+]

The same reaction in each source database:
- MetaCyc RXN-20605: S-adenosyl-L-methionine + a [histone H3] N6-methyl-L-lysine-9 => S-adenosyl-L-homocysteine + a [histone H3] N6,N6-dimethyl-L-lysine-9 + H+
